superpathway of adenosylcobalamin salvage from cobinamide I

Organism: Escherichia coli K-12 MG1655
Source: EcoCyc 27.1

Identifier: COBALSYN-PWY
Pathway class: Adenosylcobalamin Salvage from Cobinamide
Sub-pathways: adenosylcobalamin biosynthesis from adenosylcobinamide-GDP I; adenosylcobinamide-GDP salvage from cobinamide I
Evidence: experimental
References: PMID 7592411

Summary:
The B12 group of coenzymes is defined by the presence of a corrin ring structure which consists of a central cobalt atom coordinated by 4 pyrrole groups, an upper (β) axial ligand and a lower (α) axial ligand. This pathway depicts the synthesis of adenosylcobalamin (AdoCbl), containing 5'-deoxyadenosine as the β ligand and 5,6-dimethylbenzimidazole (DMB) as the α ligand. Other physiologically relevant forms of coenzyme B12 with different α and β ligands have been described (for example methylcob(III)alamin, hydroxocobalamin and pseudo-adenosylcobamide) (reviewed in [PMID 12195810].

De novo synthesis of cobamides requires a great deal of genetic information, which is only found in some prokaryotes. E. coli K-12 does not have the full genetic information required for de novo biosynthesis of adenosylcobalamin, but can synthesize AdoCbl when supplied with exogenous corrinoids, such as cobinamide (Cbi) - an incomplete corrinoid that lacks the upper and lower axial ligands and is not a true intermediate of the de novo pathway [PMID 14351147, 8770581].

This pathway and its enzymes are largely uncharacterized in E. coli. The enzymes involved have been studied more closely in Salmonella enterica which can synthesize coenzyme B12 de novo under anaerobic conditions but requires supplementation with an incomplete corrinoid such as cobinamide under aerobic conditions (reviewed in [PMID 8905078]. 

Exogneous corrinoids (including cobalamin and cobinamide) are transported across the cell envelope by the TonB dependent outer membrane protein BtuB and the inner membrane ABC transporter BtuCDF. Attachment of the β or upper ligand, 5' deoxyadenosine, is catalysed by the btuR encoded protein which yields adenosylcobinamide (AdoCbi) - a substrate of the bifunctional kinase and guanylyltransferase encoded by cobU. The route for synthesis of the α or lower ligand, DMB, in E. coli K-12 is unknown although it has been suggested that CobT is a bifunctional enzyme with a role in both synthesis and activation of the lower ligand [PMID 7883701]. In Salmonella enterica, the physiologically relevent form of cobamide in both anaerobic and aerobic conditions may be pseudo-adenosylcobamide which contains adenine as a lower ligand [PMID 10648108, 17981976, 18083805] raising the possibility that this is also the situation in E. coli. 

E. coli is also capable of cobalamin (a cobamide whose lower ligand is DMB) transport into the cell, with subsequent BtuR catalysed transfer of an adenosyl moiety to yield adenosylcobalamin. The adenosyl donor by either route is ATP [PMID 8550510, 7592411].

Reviews: [PMID 17483216] For coenzyme B12 nomenclature see [PMID 17483216].

Reactions in order:
[adenosylcobinamide-GDP salvage from cobinamide I]
1. cob(II)inamide + a [corrinoid adenosyltransferase] => [corrinoid adenosyltranferase]-cob(II)inamide (RXN-19342)
   part of the overall reaction 2 ATP + 2 cob(II)inamide + a reduced flavoprotein => 2 adenosylcobinamide + 2 PPPi + an oxidized flavoprotein
   enzyme: cobinamide adenosyltransferase, encoded by btuR (b1270); evidence: computational, PMID 7916712
2. a reduced flavoprotein + 2 [corrinoid adenosyltranferase]-cob(II)inamide => an oxidized flavoprotein + 2 H+ + 2 [corrinoid adenosyltranferase]-cob(I)inamide (RXN-19338; spontaneous)
   part of the overall reaction 2 ATP + 2 cob(II)inamide + a reduced flavoprotein => 2 adenosylcobinamide + 2 PPPi + an oxidized flavoprotein
   enzyme: cobinamide adenosyltransferase, encoded by btuR (b1270); evidence: computational, PMID 7916712
3. 2 ATP + 2 [corrinoid adenosyltranferase]-cob(I)inamide + 2 H+ => 2 adenosylcobinamide + 2 PPPi + 2 [corrinoid adenosyltransferase] (RXN-19343)
   part of the overall reaction 2 ATP + 2 cob(II)inamide + a reduced flavoprotein => 2 adenosylcobinamide + 2 PPPi + an oxidized flavoprotein
   enzyme: cobinamide adenosyltransferase, encoded by btuR (b1270); evidence: computational, PMID 7916712
4. adenosylcobinamide + ATP => H+ + adenosyl-cobinamide phosphate + ADP (EC 2.7.1.156; COBINAMIDEKIN-RXN)
   enzyme: cobinamide kinase, encoded by cobU (b1993); evidence: computational, PMID 7592411
5. H+ + adenosyl-cobinamide phosphate + GTP => adenosylcobinamide-GDP + diphosphate (EC 2.7.7.62; COBINPGUANYLYLTRANS-RXN)
   enzyme: cobinamide-P guanylyltransferase, encoded by cobU (b1993); evidence: computational, PMID 7592411
[adenosylcobalamin biosynthesis from adenosylcobinamide-GDP I]
6. β-nicotinate D-ribonucleotide + 5,6-dimethylbenzimidazole => H+ + nicotinate + α-ribazole 5'-phosphate (EC 2.4.2.21; DMBPPRIBOSYLTRANS-RXN)
   enzyme: nicotinate-nucleotide—dimethylbenzimidazole phosphoribosyltransferase, encoded by cobT (b1991); evidence: computational, PMID 7592411
7. adenosylcobinamide-GDP + α-ribazole 5'-phosphate => adenosylcobalamin 5'-phosphate + GMP + H+ (EC 2.7.8.26; COBALAMIN5PSYN-RXN)
   enzyme: cobalamin 5'-phosphate synthase, encoded by cobS (b1992); evidence: computational, experimental, PMID 7592411, 17209023
8. adenosylcobalamin 5'-phosphate + H2O => adenosylcobalamin + phosphate (EC 3.1.3.73; RXN-8770)
   enzyme: adenosylcobalamin 5'-phosphate phosphatase, encoded by cobC (b0638); evidence: curator inference

Genes (5): btuR, cobU, cobT, cobS, cobC
